#; thdF-gidAB-yyaA

Organism: Bacillus subtilis 168
Source: DBTBS 4.1

Genes; Synonyms; Direction; Genome position; function, COG ID and conserved groups, where given
thdF; -; 4211510..4212889; COG0486R; thdF-BAC thdF-STA thdF-STR
gidA; -; 4209603..4211489; COG0445D; gidA-BAC gidA-STR
gidB; -; 4208870..4209589; COG0357M; gidB-BAC gidB-STR
yyaA; -; 4206921..4207772; yyaA-BAC
Operon evidence: Northern blotting
Reference: Sievers J, et al. (2002), BSORF
Comments: Internal promoter and possibly a readthrough terminator are located upstream of yyaA.
Binding factor
Regulation; Location; Absolute position; Binding seq.(cis-element); Experimental evidence
ComK; Positive; ND; 4212948..4212969; CAAACTATGTTATCTTTTAGTT
Ogura M, et al. (2002): AR RG HM DB
ComK; Positive; ND; 4212926..4212948; TTTGGCATAATAAAAATTTTTTT
Ogura M, et al. (2002): AR RG HM DB
Terminator sequence; Absolute position; Position from stop codon; Free energy [kcal/mol]
Downstream of
TAGAAGCTCTCCTGAAAAGCAGGAGAGCTTTTTATATTTTTAA >>>>>>>>> <<<<<<<<<
gidB
